Model of partner-switching pathways
Control of biofilm formation and colonization in Vibrio fischeri: a role for partner switching?. Andrew R. Morris, et al. Environ Microbiol. ;12(8):2051-2059. PMC2988913, Figure 4

Model of partner-switching pathways. (A) A model of the B. subtilis partner-switching regulatory pathway controlling the activity of the general stress response sigma factor, sigma B. See text for detailed description of the model. (B) A model of the predicted SypA-SypE partner-switching module controlling biofilm formation. SypA and SypE possess the core components of a putative partner-switching signal pathway. The proposed model is constructed from information of the conserved protein domains and current data of biofilm regulation.

Possible Homo sapiens genes, matched automatically to the figure's text: GNB5, GNB3, GNB1, GNB2, GNB4
